Type: synthetic organic

Targets:
cyclin dependent kinase 2 [CDK2] (inhibitor, inhibition; pIC50 8.0; human)
cyclin dependent kinase 4 [CDK4] (inhibitor, inhibition; pIC50 8.0; human)
cyclin dependent kinase 6 [CDK6] (inhibitor, inhibition; pIC50 8.0; human)

Ligand: vustanaciclib